Relations of Homo sapiens SRSF11 in PhosphoSitePlus, through Pathway Commons

SRSF11 has its phosphorylation controlled by PAK5 [PMID 17081983, 36394206].